Pathway figure: Nitrogen metabolic pathways identified in the metatranscriptomes based on Kyoto Encyclopedia of Genes and Genomes pathway maps
Paper: Coupled Carbon, Sulfur, and Nitrogen Cycles Mediated by Microorganisms in the Water Column of a Shallow-Water Hydrothermal Ecosystem. Yufang Li, et al. Front Microbiol. 2018;9:2718. PMC6282030, FIGURE 4

Caption: Nitrogen metabolic pathways identified in the metatranscriptomes based on Kyoto Encyclopedia of Genes and Genomes pathway maps. Enzyme classification (EC) numbers for each step are included in boxes. The box color indicates relative abundance of reads in total mapped reads for each enzyme. The color scheme is the same as in Figure . Gray represents absence.
